MICA: innate immunity interactions
Curated in InnateDB. Organism: Homo sapiens.

STAT3 interacts with MICA (physical association; MICA dna). chromatin immunoprecipitation assay, epithelial cell, colorectal adenocarcinoma cell line, PMID 21257710; chromatin immunoprecipitation assay, B cell, multiple myeloma cell line, PMID 23686482